A compound

Properties
- Formula: C9H11NO6
- Exact mass: 229.0586
- Mol weight: 229.19

Reactions
- 3,4-Dihydroxy-L-phenylalanine + Oxygen <=> this compound (R02075, EC 1.13.11.29)
- Stizolobate + NADH + H+ <=> this compound + NAD+ (R04598, EC 1.13.11.29)
- Stizolobate + NADPH + H+ <=> this compound + NADP+ (R04599, EC 1.13.11.29)

Pathways
- Tyrosine metabolism (map00350)

The compound described above: 4-(L-Alanin-3-yl)-2-hydroxy-cis,cis-muconate 6-semialdehyde
KEGG compound C04796

Cross-references
- PubChem: 7358
- NIKKAJI: J2.751.701C
